Regulated entity: TRIM59
Type: protein
Organism: Homo sapiens
Identifier: Q8IWR1
Protein name: Tripartite motif-containing protein 59

Curated causal relations that act on it:
CDK5 (Cyclin-dependent kinase 5) up-regulates the activity of TRIM59 by phosphorylation at Ser308 (LIPKMKIsPKRMSCS).
  Evidence (PMID 31488827): Here, we identify TRIM59 as a substrate of CDK5. EGFR-activated CDK5 directly binds to and phosphorylates TRIM59, a ubiquitin ligase at serine 308, which recruits PIN1 for cis-trans isomerization of TRIM59, leading to TRIM59 binding to importin α5 and nuclear translocation.

Ub:E2 (complex: E2 conjugating enzyme, Ubiquitin) up-regulates the activity of TRIM59 by ubiquitination.
  Evidence (PMID 34199813; Homo sapiens): The ubiquitination process is mediated sequentially by three classes of enzymes consisting of a Ub-activating enzyme E1, a Ub-conjugating enzyme E2, and a Ub ligase E3. Ub is first activated by E1 in an adenosine 5′-triphosphate (ATP)-dependent manner t